S100B: innate immunity interactions
Curated in InnateDB. Organism: Homo sapiens.

- Complex of 3 interactors (physical association). anti bait coimmunoprecipitation, astrocyte, glioma cell line, PMID 12377780
- Complex of 4 interactors (physical association). anti bait coimmunoprecipitation, astrocyte, glioma cell line, PMID 12377780
- S100B interacts with IQGAP1 (physical association). affinity chromatography technology, PMID 12377780; anti bait coimmunoprecipitation, astrocyte, glioma cell line, PMID 12377780